Schematic diagram summarizing the findings
CircATXN2 exacerbates pulmonary arterial hypertension by modulating the miR-138-5p/SMURF1 axis. Zhiyuan Qian, et al. Respir Res. 2026 Mar 30;27(NA). PMC13154544, F6

Schematic diagram summarizing the findings. Under hypoxic conditions, circATXN2 expression is upregulated in PASMCs. circATXN2, which is formed by the back-splicing of ATXN2 exons, acts as a ceRNA to sponge miR-138-5p. This sequestration of miR-138-5p relieves its suppression of SMURF1 mRNA, leading to increased SMURF1 protein expression. Elevated SMURF1, in turn, promotes the degradation of R-SMADs, thereby impairing the anti-proliferative BMP signaling pathway. The disruption of this pathway results in enhanced PASMC proliferation and migration, which contributes to pulmonary vascular remodeling and the pathogenesis of PAH
